Gabra4 (MGI:MGI:95616)
Organism: Mus musculus
Type: Gene Ontology causal activity model

Annotated activities:
- Gabra4 acts causally upstream of or within central nervous system development [PMID 17005728]